Complex: FOXO3-TP53 complex, oxidative stress stimulated
Species: Homo sapiens
Database: CORUM
Functions: response to reactive oxygen species; nucleus; regulation of DNA-templated transcription; response to oxidative stress; regulation of RNA biosynthetic process
Cell line: HEK293 cells
Purification: coimmunoprecipitation
Reference: PMID 14976264

Subunits (2):
- FOXO3 (forkhead box O3): Forkhead box protein O3
- TP53 (tumor protein p53): Cellular tumor antigen p53
